PPI network analysis illustrating the interactions between existing drug targets and rate-limiting enzymes in the fatty acid metabolism pathway associated with metabolites linked to COPD
Unraveling COPD pathogenesis: a multi-omics approach to identify metabolites and genetic links. MingQiang Zeng, et al. Sci Rep. 2026;16(NA). PMC12901064, F5

PPI network analysis illustrating the interactions between existing drug targets and rate-limiting enzymes in the fatty acid metabolism pathway associated with metabolites linked to COPD. The key enzymes ACACB, ELOVL6, and ACACA regulate the levels of Carnitine (C14) and 3-hydroxyoleoylcarnitine. The network indicates a significant interaction between ACACB and Salbutamol, which targets ADRB2, suggesting potential therapeutic interventions involving ADRB2 in COPD treatment

Possible Homo sapiens genes, matched automatically to the figure's text: ADRB3, PRKAR1A, PDE4D, AKAP13, GNAS, ADRB2, ADCY6, ADCY5, PRKACA, ACACA, PRKAA1, CPT1A, HADHB, SLC25A20, CPT1C, ACACB, CPT1B, ACADVL, HADHA, CPT2
